A KEGG reference pathway (all organisms)

[Orthologs on the map]
* integrin beta 1 (ITGB1, CD29, K05719): human ITGB1
* integrin alpha 2 (ITGA2, CD49b, K06481): human ITGA2
* Rotavirus outer capsid protein VP4 (VP4, K19249)
* Rotavirus outer capsid protein VP7 (VP7, K24596)
* Rotavirus inner capsid protein VP6 (VP6, K24597)
* Rotavirus core capsid protein VP2 (VP2, K24598)
* Rotavirus RNA-directed RNA polymerase (VP1, K25309) [EC 2.7.7.48]
* Rotavirus protein VP3 (VP3, K25310) [EC 3.1.4.-, 2.7.7.50, 2.1.1.56]
* Rotavirus non-structural protein 1 (NSP1, K27143)
* Rotavirus non-structural protein 2 (NSP2, K27144) [EC 3.6.4.-]
* Rotavirus non-structural protein 3 (NSP3, K27145)
* Rotavirus non-structural glycoprotein 4 (NSP4, K27146)
* Rotavirus non-structural protein 5 (NSP5, K27147)

The pathway described above: Virion - Rotavirus
KEGG reference pathway map03271
Class: Genetic Information Processing > Information processing in viruses

[Cross-references]
* PDB: 2R7Q 6O3V 6OGY 3J9S 3GZT 6WXF 8BP8

[References]
* Lu X et al. Mechanism for coordinated RNA packaging and genome replication by rotavirus polymerase VP1. Structure 16:1678-88 (2008) doi:10.1016/j.str.2008.09.006
* Kumar D et al. 2.7 A cryo-EM structure of rotavirus core protein VP3, a unique capping machine with a helicase activity. Sci Adv 6:eaay6410 (2020) doi:10.1126/sciadv.aay6410
* Trask SD et al. Structural insights into the coupling of virion assembly and rotavirus replication. Nat Rev Microbiol 10:165-77 (2012) doi:10.1038/nrmicro2673
* Ding K et al. In situ structures of rotavirus polymerase in action and mechanism of mRNA transcription and release. Nat Commun 10:2216 (2019) doi:10.1038/s41467-019-10236-7
* McClain B et al. X-ray crystal structure of the rotavirus inner capsid particle at 3.8 A resolution. J Mol Biol 397:587-99 (2010) doi:10.1016/j.jmb.2010.01.055
* Settembre EC et al. Atomic model of an infectious rotavirus particle. EMBO J 30:408-16 (2011) doi:10.1038/emboj.2010.322
* Grant T and Grigorieff N. Measuring the optimal exposure for single particle cryo-EM using a 2.6 A reconstruction of rotavirus VP6. Elife 4:e06980 (2015) doi:10.7554/eLife.06980
* Chen JZ et al. Molecular interactions in rotavirus assembly and uncoating seen by high-resolution cryo-EM. Proc Natl Acad Sci U S A 106:10644-8 (2009) doi:10.1073/pnas.0904024106
* Herrmann T et al. Functional refolding of the penetration protein on a non-enveloped virus. Nature 590:666-670 (2021) doi:10.1038/s41586-020-03124-4
* Shah PNM et al. Characterization of the rotavirus assembly pathway in situ using cryoelectron tomography. Cell Host Microbe 31:604-615.e4 (2023) doi:10.1016/j.chom.2023.03.004
* Asensio-Cob D et al. Rotavirus Particle Disassembly and Assembly In Vivo and In Vitro. Viruses 15:1750 (2023) doi:10.3390/v15081750
* PubMed ids linked to this entry: 19000820, 19487668, 20122940, 21157433, 22266782, 26023829, 31101900, 36996819, 37632092, 32494598, 33442061
